MNXR112674: R09237

Reaction: trans,trans-2,4-dihydroxy-5-methyl-6-oxo-2,4-hexadienoic acid (MNXM1107604) = 2,4,5-Trihydroxytoluene (MNXM6675) + O2 (MNXM735438)
Mass and charge balanced.
Compounds:
- trans,trans-2,4-dihydroxy-5-methyl-6-oxo-2,4-hexadienoic acid (MNXM1107604; chebi:169981), C7H8O5, charge 0, SMILES C/C(C=O)=C(O)/C=C(/O)C(=O)O
- 2,4,5-Trihydroxytoluene (MNXM6675; chebi:81668), C7H8O3, charge 0, SMILES CC1=C(O)C=C(O)C(O)=C1
- O2 (MNXM735438; chebi:15379), O2, charge 0, SMILES O=O
EC numbers: 1.13.11; 1.13.11.-

The same reaction in each source database:
- KEGG R09237: 2,4,5-Trihydroxytoluene + Oxygen <=> cis,cis-2,4-Dihydroxy-5-methyl-6-oxo-2,4-hexadienoate
- MetaCyc RXN-8823: 2,4,5-trihydroxytoluene + dioxygen => H+ + 2,4-dihydroxy-5-methyl-6-oxohexa-2,4-dienoate
- ModelSEED rxn16099 (R09237): O2 + 2,4,5-Trihydroxytoluene = H+ + cis,cis-2,4-Dihydroxy-5-methyl-6-oxo-2,4-hexadienoate
